Automatic matches of the figure's words to Homo sapiens gene names (unchecked): MSH6, HIF1A, MIR21, MIR155, WRN, SMG1

Caption: A. Modulation of mismatch repair status can occur through specific inhibitors or extrinsic factors such as hypoxia, inflammation, regulatory RNAs, pathogens, genotoxic metabolites, and therapeutic pressure. These influences may induce a transition from MMR proficiency to deficiency, promoting immune activation via the cGAS–STING pathway and enhancing the recruitment of T and NK cells. B. Therapeutic strategies targeting MMR deficiency exploit the immunogenic landscape of MMRd tumors and the vulnerabilities arising from disrupted DNA repair mechanisms. These tumors are amenable to targeted interventions, including WRN helicase inhibition, NMD blockade and both personalized and shared neoantigen-based vaccines aimed at boosting immune recognition and improving response to ICB. PTC: premature termination codons. A and B Created in BioRender. Germano, G. (2025) https://BioRender.com/t71qz6s
Paper: Mismatch Repair as a Dynamic and Clinically Actionable Vulnerability in Cancer. Eleonora Piumatti, et al. Cancer Res. 2025 Nov 14;85(22). PMC7618423, F1
Pathway figure: MMR Dynamicity and Therapeutic Exploitation in Cancer
